# PMI3555 - Enterobacteriales

Organism: Enterobacteriales
Source: RegPrecise 3
Regulator type: Transcription factor
Genomes: Photorhabdus luminescens subsp. laumondii TTO1 (7 genes); Proteus mirabilis HI4320 (5 genes)
Most common sites: CATCGTTGGATAATT, TATTGTTGAACAATA, TATTGTTCAACAATA, AATTATCCAACGATG, AATTGTTAATCAATA, GATTGTTGAACAATT

Regulated gene orthologs, most conserved first:
- PMI3555 (Transcriptional regulator, GntR family): 2 of 2 genomes (plu4300, PMI3555)
- COG1540 (Uncharacterized proteins, homologs of lactam utilization protein B): 2 of 2 genomes (plu4304, PMI3557)
- alhAB (Putative allophanate hydrolase 2, subunits 1 and 2 fusion (EC 3.5.1.54)): 2 of 2 genomes (plu4305, PMI3558)
- alhC (Urea carboxylase (EC 6.3.4.6)): 2 of 2 genomes (plu4306, PMI3559)
- COG3819 (integral membrane protein): 1 of 2 genomes (plu4301)
- COG3817 (integral membrane protein): 1 of 2 genomes (plu4302)
- pcp (Pyrrolidone-carboxylate peptidase (EC 3.4.19.3)): 1 of 2 genomes (plu4303)
- COG1914 (Mn2+ and Fe2+ transporters of the NRAMP family): 1 of 2 genomes (PMI3556)

Regulator family: GntR/Others
